Pathway figure: Metabolomic differences associated with Wnt1-initiated tumors
Paper: Metabolomics of oncogene-specific metabolic reprogramming during breast cancer. Chen Dai, et al. Cancer Metab. 2018;6:5. PMC5881178, F4
Automatic matches of the figure's words to Homo sapiens gene names (unchecked): LOX, WNT1, CDO1

Caption: Metabolomic differences associated with Wnt1-initiated tumors. Metabolomics revealed significantly different eicosanoid and cysteine-methionine metabolites in Wnt1 tumors compared to other transgenic model tumors. a Eicosanoid metabolism. Left: the eicosanoid pathway, with colors indicating increased metabolite levels compared to at least three other tumor groups (red), decreased levels (green), no change (blue), or not detected (black). Right: Graphs of the quantification of eicosanoid precursors (AA) and some eicosanoids. Middle line of box plots indicates median of sample group. *P < 0.05, Welch’s t test. b Quantification of cysteine-methionine metabolism. CDO1 (black) converts cysteine to hypotaurine. *P < 0.05, Welch’s t test. Statistical comparisons were made between Wnt1 and every other sample group. Abbreviations: COX cyclooxygenase, LOX lysyl oxidase DHGLA dihomo-γ-linolenic acid, HETE hydroxyeicosatetraenoic acid, SAM S-adenosyl methionine, SAH S-adenosylhomocysteine, THF tetrahydrofolate, Cdo1 cysteine dioxygenase
